L-proline biosynthesis in Nocardioides sp. (strain ATCC BAA-499 / JS614)

Class: Amino-acid biosynthesis

Sub-pathway: L-glutamate 5-semialdehyde from L-glutamate
Step 2 of 2: Gamma-glutamyl phosphate reductase, gene proA (Noca_1818), UniProt A1SHP5, EC 1.2.1.41
  L-glutamate 5-semialdehyde + phosphate + NADP(+) = L-glutamyl 5-phosphate + NADPH + H(+) [RHEA:19541]
  Location: Cytoplasm
  Evidence for the pathway: by sequence model
